Reaction: heptaketide pyrone intermediate (MNXM11804) + H(+) (MNXM1) = CO2 (MNXM13) + aloesone (MNXM8280)
Mass and charge balanced.

The same reaction in each source database:
- MetaCyc: H+ + heptaketide pyrone intermediate = aloesone + CO2
- ModelSEED: H+ + heptaketide pyrone intermediate = CO2 + 2-acetonyl-7-hydroxy-5-methylchromone

Names: RXN-10731.c

Source identifiers: MetaCyc RXN-10731, ModelSEED rxn21086
MetaNetX MNXR116492
